A KEGG ortholog group

[Reactions catalysed]
- Ubiquinone + NADH + H+ + 4 H+ <=> Ubiquinol + NAD+ + 4 H+ (R11945)
- Ubiquinol + Acceptor <=> Ubiquinone + Reduced acceptor (R02166)

[Pathways]
- Oxidative phosphorylation (map00190)
- Metabolic pathways (map01100)
- Thermogenesis (map04714)
- Retrograde endocannabinoid signaling (map04723)
- Alzheimer disease (map05010)
- Parkinson disease (map05012)
- Amyotrophic lateral sclerosis (map05014)
- Huntington disease (map05016)
- Prion disease (map05020)
- Pathways of neurodegeneration - multiple diseases (map05022)
- Chemical carcinogenesis - reactive oxygen species (map05208)
- Diabetic cardiomyopathy (map05415)

[Modules]
- NADH:ubiquinone oxidoreductase, mitochondria (M00142)

[Diseases]
- Leber hereditary optic atrophy (H00068)
- Mitochondrial complex I deficiency (H00473)
- MELAS syndrome (H01347)
- Leber hereditary optic neuropathy and dystonia (H01365)

[Functional classification]
- KEGG Orthology (KO) > Brite Hierarchies > Protein families: genetic information processing > Mitochondrial biogenesis
- Enzymes > 7. Translocases > 7.1  Catalysing the translocation of protons > 7.1.1  Linked to oxidoreductase reactions > 7.1.1.2  NADH:ubiquinone reductase (H+-translocating)
- Mitochondrial biogenesis > Mitochondrial DNA transcription, translation, and replication factors > Mitochondrial DNA-encoded proteins > Mitochondrial respiratory chain complex I

The ortholog described above: NADH-ubiquinone oxidoreductase chain 1
KEGG ortholog K03878
Symbol: ND1
EC: 7.1.1.2

[Genes in model organisms]
- Homo sapiens (human): MT-ND1
- Mus musculus (house mouse): mt-Nd1
- Drosophila melanogaster (fruit fly): ND1
- Caenorhabditis elegans (nematode): ND1
- Arabidopsis thaliana (thale cress): AT2G07785, nad1
- Rattus norvegicus (rat): mt-Nd1
- Danio rerio (zebrafish): mt-nd1
- Oryza sativa japonica (Japanese rice): nad1

[Cross-references]
- GO: 0008137
- TC: 3.D.1.6

[References]
- Sanger F et al. Cloning in single-stranded bacteriophage as an aid to rapid DNA sequencing. J Mol Biol 143:161-78 (1980) PMID:6260957
